Ultrasound-enhanced advanced oxidation processes: mechanisms and applications for treating emerging organic contaminants in water☆
Ultrasound-enhanced advanced oxidation processes: mechanisms and applications for treating emerging organic contaminants in water☆. Xinzhu Pang, et al. Ultrason Sonochem. 2026 Jun;129(NA). PMC13090610, F8

Typical degradation pathway of phenol, reused with permission from [89]
